MNXR108681: 3-hydroxybenzyl-alcohol:NADP+ oxidoreductase

Reaction: H(+) + 3-hydroxybenzaldehyde + NADPH = 3-hydroxybenzyl alcohol + NADP(+)
Mass and charge balanced.
Compounds:
- H(+) (MNXM1; mnx:PROTON), H, charge 1, SMILES [H+]
- 3-hydroxybenzaldehyde (MNXM2483; chebi:16207), C7H6O2, charge 0, SMILES O=CC1=CC(O)=CC=C1
- NADPH (MNXM738702; chebi:57783), C21H26N7O17P3, charge -4, SMILES NC(=O)C1=CN([C@@H]2O[C@H](COP(=O)([O-])OP(=O)([O-])OC[C@H]3O[C@@H](N4C=NC5=C4N=CN=C5N)[C@H](OP(=O)([O-])[O-])[C@@H]3O)[C@@H](O)[C@H]2O)C=CC1
- 3-hydroxybenzyl alcohol (MNXM2785; chebi:17069), C7H8O2, charge 0, SMILES OCC1=CC(O)=CC=C1
- NADP(+) (MNXM5; chebi:58349), C21H25N7O17P3, charge -3, SMILES NC(=O)C1=CC=C[N+]([C@@H]2O[C@H](COP(=O)([O-])OP(=O)([O-])OC[C@H]3O[C@@H](N4C=NC5=C4N=CN=C5N)[C@H](OP(=O)([O-])[O-])[C@@H]3O)[C@@H](O)[C@H]2O)=C1
EC numbers: 1.1.1; 1.1.1.97 (3-hydroxybenzyl-alcohol dehydrogenase)

The same reaction in each source database:
- KEGG R04136 (3-hydroxybenzyl-alcohol:NADP+ oxidoreductase): 3-Hydroxybenzyl alcohol + NADP+ <=> 3-Hydroxybenzaldehyde + NADPH + H+
- MetaCyc 1.1.1.97-RXN: 3-hydroxybenzyl alcohol + NADP+ = 3-hydroxybenzaldehyde + NADPH + H+
- Rhea 22340: 3-hydroxybenzyl alcohol + NADP(+) = 3-hydroxybenzaldehyde + NADPH + H(+)
- SABIO-RK 3857: NADP+ + 3-Hydroxybenzyl alcohol = H+ + NADPH + 3-Hydroxybenzaldehyde
- ModelSEED rxn02887 (3-Hydroxybenzyl-alcohol:NADP+ oxidoreductase; 3-hydroxybenzyl-alcohol dehydrogenase; 3-hydroxybenzyl-alcohol:NADP+ oxidoreductase; R04136; m-hydroxybenzyl alcohol (NADP) dehydrogenase; m-hydroxybenzyl alcohol dehydrogenase; m-hydroxybenzylalcohol dehydrogenase): NADP + 3-Hydroxybenzyl alcohol = NADPH + H+ + 3-Hydroxybenzaldehyde
